A biosynthetic gene cluster
Organism: Nocardiopsis sp. CR167 (NCBI taxon 1096664)
Biosynthetic class: PKS, Type I
Locus: JN792621.1. Evidence linking the locus to the compound: Heterologous expression [doi:10.1016/j.chembiol.2012.10.019]
Annotation: completeness unknown, quality questionable.

Annotated genes
AFA42321.1: polyketide synthase type I
AFA42320.1: methyltransferase
AFA42322.1: freestanding acyltransferase

References: doi:10.1016/j.chembiol.2012.10.019, url:https://www.google.com/url?q=https://doi.org/10.1016/j.chembiol.2012.10.019

This cluster makes nocapyrone H (name overlap with NPA007800), nocapyrone I (shared name with NPA005087), nocapyrone J, nocapyrone K and 9 more (MIBiG BGC0003235).

Compounds
nocapyrone H (name overlap with NPA007800): C15H24O3, 252.1725 Da; SMILES CC1=C(OC)OC(CCCCCCC)=C(C1=O)C; structure evidence: NMR [doi:10.1016/j.chembiol.2012.10.019]; MS/MS [doi:10.1016/j.chembiol.2012.10.019]
nocapyrone I (shared name with NPA005087): C15H24O4, 268.1700 Da; SMILES CC1=C(OC)OC(CCCCC[C@H](O)C)=C(C1=O)C; structure evidence: NMR [doi:10.1016/j.chembiol.2012.10.019]; MS/MS [doi:10.1016/j.chembiol.2012.10.019]
nocapyrone J: C15H24O4, 268.1700 Da; SMILES CC1=C(OC)OC([C@@H](O)CCCCCC)=C(C1=O)C; structure evidence: NMR [doi:10.1016/j.chembiol.2012.10.019]; MS/MS [doi:10.1016/j.chembiol.2012.10.019]; database ids npatlas:NPA015222
nocapyrone K: C15H22O4, 266.1518 Da; SMILES CCCCCCC(=O)C1=C(C(=O)C(=C(O1)OC)C)C; structure evidence: NMR [doi:10.1016/j.chembiol.2012.10.019]; MS/MS [doi:10.1016/j.chembiol.2012.10.019]; database ids npatlas:NPA006551
nocapyrone L: C16H26O3, 266.1900 Da; SMILES CCC(C)CCCCC1=C(C(=O)C(=C(O1)OC)C)C; structure evidence: NMR [url:https://www.google.com/url?q=https://doi.org/10.1016/j.chembiol.2012.10.019]; MS/MS [doi:10.1016/j.chembiol.2012.10.019]; database ids npatlas:NPA017916
nocapyrone M: C16H26O5, 298.1780 Da; SMILES CC1=C(OC)OC(C(O)CCCC(C)C(O)C)=C(C1=O)C; structure evidence: NMR [doi:10.1016/j.chembiol.2012.10.019]; MS/MS [doi:10.1016/j.chembiol.2012.10.019]
nocapyrone N: C15H24O4, 268.1675 Da; SMILES CC1=C(OC)OC(CCCCC(C)CO)=C(C1=O)C; structure evidence: NMR [doi:10.1016/j.chembiol.2012.10.019]; MS/MS [doi:10.1016/j.chembiol.2012.10.019]
nocapyrone O (shared name with NPA024520): C15H24O4, 268.1675 Da; SMILES COC1=C(C)C(=O)C(C)=C([C@H](O)CCCC(C)C)O1; structure evidence: NMR [doi:10.1016/j.chembiol.2012.10.019]; MS/MS [doi:10.1016/j.chembiol.2012.10.019]; database ids npatlas:NPA006216
nocapyrone P (shared name with NPA024521): C15H22O4, 266.1500 Da; SMILES CC1=C(OC(=C(C1=O)C)OC)C(=O)CCCC(C)C; structure evidence: NMR [doi:10.1016/j.chembiol.2012.10.019]; MS/MS [doi:10.1016/j.chembiol.2012.10.019]; database ids npatlas:NPA017994
nocapyrone Q (shared name with NPA024522): C16H26O4, 282.1831 Da; SMILES CCC1=C(OC(=C(C1=O)C)OC)CCCCC(C)(C)O; structure evidence: NMR [doi:10.1016/j.chembiol.2012.10.019]; MS/MS [doi:10.1016/j.chembiol.2012.10.019]; database ids npatlas:NPA005231
nocapyrone A: C15H24O4, 268.1675 Da; SMILES CC1=C(OC(=C(C1=O)C)OC)CCCCC(C)(C)O; structure evidence: NMR [doi:10.1016/j.chembiol.2012.10.019]; MS/MS [doi:10.1016/j.chembiol.2012.10.019]; database ids npatlas:NPA004035
Nocapyrone C: C16H26O4, 282.1831 Da; SMILES CC1=C(OC(=C(C1=O)C)OC)CCCCC(C)C(C)O; structure evidence: NMR [doi:10.1016/j.chembiol.2012.10.019]; MS/MS [doi:10.1016/j.chembiol.2012.10.019]; database ids npatlas:NPA019611
Nocapyrone B: C15H24O3, 252.1725 Da; SMILES CC1=C(OC(=C(C1=O)C)OC)CCCCC(C)O; structure evidence: NMR [doi:10.1016/j.chembiol.2012.10.019]; MS/MS [doi:10.1016/j.chembiol.2012.10.019]